EC 3.7.1.6: acetylpyruvate hydrolase

Reaction catalysed:
- acetylpyruvate + H2O = acetate + pyruvate + H(+)
Comments:
- Highly specific; does not act on pyruvate, oxaloacetate, maleylpyruvate, fumarylpyruvate or acetylacetone.
Class: Hydrolases (EC 3.-.-.-) > Acting on carbon-carbon bonds (EC 3.7.-.-) > In ketonic substances (EC 3.7.1.-)
Rhea reactions: acetylpyruvate + H2O = acetate + pyruvate + H(+) (RHEA:16097)
